Candidate Homo sapiens genes, from OCR of the figure and alias matching: RHO, LATS1, LATS2, C3, IRS1, IRS2, AMOT, GRB2, BRD4
Candidate Mus musculus genes, from OCR of the figure and alias matching: Rho, Lats1, Lats2, C3, Irs1, Irs2, Amot, Grb2, ras, Brd4

Caption: Regulation of Hippo signaling pathway and potential inhibitors of YAP/TEAD.
Paper: The Role of Photoactivated and Non-Photoactivated Verteporfin on Tumor. Changran Wei, et al. Front Pharmacol. 2020;11:557429. PMC7593515, F3
Pathway figure: Hippo signaling pathway and potential inhibitors of YAP/TEAD
